Left side:
- 5alpha-cholesta-7,24-dien-3beta-ol [5α-cholesta-7,24-dien-3β-ol]: CHEBI:16290; formula C27H44O, charge 0; SMILES CC(C)=CCC[C@@H](C)[C@H]1CC[C@H]2C3=CC[C@H]4C[C@@H](O)CC[C@]4(C)[C@H]3CC[C@]12C
- O2 [dioxygen]: CHEBI:15379; formula O2, charge 0; SMILES O=O
- 2 x Fe(II)-[cytochrome b5]: GENERIC:10438; reactive part Fe(2+) (CHEBI:29033)
- 2 x H(+) [hydron]: CHEBI:15378; formula H, charge 1; SMILES [H+]
Right side:
- 7-dehydrodesmosterol: CHEBI:27910; formula C27H42O, charge 0; SMILES CC(C)=CCC[C@@H](C)[C@H]1CC[C@H]2C3=CC=C4C[C@@H](O)CC[C@]4(C)[C@H]3CC[C@]12C
- 2 x Fe(III)-[cytochrome b5]: GENERIC:10439; reactive part Fe(3+) (CHEBI:29034)
- 2 x H2O [water]: CHEBI:15377; formula H2O, charge 0; SMILES O
Reaction SMILES (left to right): [H][C@@]12C/C=C3\[C@]([H])(CC[C@@]4(C)[C@@]3([H])CC[C@]4([H])[C@H](C)CCC=C(C)C)[C@@]1(C)CC[C@H](O)C2.[Fe+2].[Fe+2].O=O.[H+].[H+]>>[H][C@@]12CC[C@]([H])([C@H](C)CCC=C(C)C)[C@@]1(C)CC[C@@]1([H])/C2=C\C=C2\C[C@@H](O)CC[C@@]21C.[Fe+3].[Fe+3].[H]O[H].[H]O[H]
Status: approved, chemically balanced.

Enzymes curated in Swiss-Prot (3 proteins, 3 organisms):
- Homo sapiens (Human): SC5D, Lathosterol oxidase (O75845; physiological direction left-to-right; curator inference; PMID:38297130)
- Mus musculus (Mouse): Sc5d, Lathosterol oxidase (O88822; physiological direction left-to-right; by similarity)
- Rattus norvegicus (Rat): Sc5d, Lathosterol oxidase (Q9EQS5; physiological direction left-to-right; by similarity)

Literature: PMID:21741494, PMID:23583456, PMID:10344195

These participants make up RHEA:47184: 5alpha-cholesta-7,24-dien-3beta-ol + 2 Fe(II)-[cytochrome b5] + O2 + 2 H(+) = 7-dehydrodesmosterol + 2 Fe(III)-[cytochrome b5] + 2 H2O
